MYC regulatory networks in pluripotent stem cells
Multiple Roles of MYC in Integrating Regulatory Networks of Pluripotent Stem Cells. Luca Fagnocchi, et al. Front Cell Dev Biol. 2017;5:7. PMC5289991, F1

MYC regulatory networks in pluripotent stem cells. Schematic representation of part of the molecular mechanisms through which MYC affects the PSC identity. MYC supports the pluripotent state by favoring both the typical cell cycle structure and metabolism of PSCs. In addition, it contributes to repress developmental genes, in collaboration with MIZ-1 and PRC2. MYC further extends its regulatory action by integrating a complex network of ncRNAs, which finally affects all aspects of the PSC life. Moreover, by interacting with chromatin modifiers and remodelers, MYC controls the epigenetic state of PSCs. Finally, it is also a downstream effector of the LIF pathway and involved in modulating both the MAPK/ERK and the WNT signaling, which converge on the core of PSCs. For detailed description see the text. Solid green and red arrows indicate a MYC-mediated positive or negative regulation of nearby genes, respectively. Dotted green and red arrows are used to indicate the integration of multiple roles of MYC, which can either sustain or counteract the pluripotent state, respectively. Solid black arrows and flat lines indicate activation or repression, respectively. Red crosses indicate lack of transcription of reported genes.

Possible Homo sapiens genes, matched automatically to the figure's text: LDHA, LIF, MYC, STAT3, DUSP7, DUSP2, SFRP1, DKK1, PRMT7, AEBP2, HDAC1
Possible Mus musculus genes, matched automatically to the figure's text: Ldha, Lif, Myc, Stat3, Dusp7, Dusp2, Pscs, Sfrp1, Dkk1, Prmt7, Suz12, Aebp2, Hdac1
